5 reactions in ModelSEED biochemistry, ordered through shared intermediates.

1. rxn04208 | R06335 | O2 + 2-Oxoglutarate + Gibberellin A24 => CO2 + Succinate + Gibberellin A36 | EC 1.14.11.-
2. rxn26511 | RXN1F-164.c | O2 + 2-Oxoglutarate + Gibberellin A24 => 2 CO2 + Succinate + H+ + Gibberellin A9 | EC 1.14.11.-
3. rxn04209 | (gibberellin-20),2-oxoglutarate:oxygen oxidoreductase (3beta-hydroxylating) | O2 + 2-Oxoglutarate + Gibberellin A9 => CO2 + Succinate + Gibberellin A4 | EC 1.14.11.-, 1.14.11.15
4. rxn26530 | RXN1F-99.c | O2 + 2-Oxoglutarate + Gibberellin A24 => CO2 + Succinate + H+ + GA25 | EC 1.14.11.-
5. rxn24168 | RXN-6541.c | O2 + 2-Oxoglutarate + GA25 => CO2 + Succinate + GA13 | EC 1.14.11.-

Name of this MetaCyc pathway: gibberellin biosynthesis I (non C-3, non C-13 hydroxylation)
Classes: Gibberellin and Gibberellin Precursor Biosynthesis; Diterpenoid Biosynthesis; Plant Hormone Biosynthesis; Hormone Biosynthesis; Terpenoid Biosynthesis; Secondary Metabolite Biosynthesis
Contained in: superpathway of gibberellin biosynthesis; Gibberellin biosynthesis